# Pinacidil
KEGG compound C13729

[Properties]
- Formula: C13H19N5. H2O
- Exact mass: 263.1746
- Mol weight: 263.34

[Pathways]
- Potassium channel blocking and opening drugs (map07232)

[Comment]
- Same as: D05482

[Cross-references]
- CAS: 85371-64-8
- PubChem: 586318
- ChEBI: 34923
- NIKKAJI: J2.194.149B J386.145G
